Lipopolysaccharides (part 28 of 46)
Homo sapiens, Comparative Toxicogenomics Database, MeSH D008070

- [Acetaminophen co-treated with Lipopolysaccharides] results in decreased expression of NDUFB10 mRNA (PMID 31059760)
- [Acetaminophen co-treated with Lipopolysaccharides] results in decreased expression of NDUFB3 mRNA (PMID 31059760)
- [Acetaminophen co-treated with Lipopolysaccharides] results in decreased expression of NDUFB4 mRNA (PMID 31059760)
- [S-(1,2-dichlorovinyl)cysteine affects the susceptibility to Lipopolysaccharides] which results in increased expression of NDUFB4P11 mRNA (PMID 35811015)
- [S-(1,2-dichlorovinyl)cysteine co-treated with Lipopolysaccharides] results in increased expression of NDUFB4P11 mRNA (PMID 35811015)
- [Acetaminophen co-treated with Lipopolysaccharides] results in decreased expression of NDUFB5 mRNA (PMID 31059760)
- [Acetaminophen co-treated with Lipopolysaccharides] results in decreased expression of NDUFB6 mRNA (PMID 31059760)
- [Acetaminophen co-treated with Lipopolysaccharides] results in decreased expression of NDUFB7 mRNA (PMID 31059760)
- [Acetaminophen co-treated with Lipopolysaccharides] results in decreased expression of NDUFB8 mRNA (PMID 31059760)
- [Acetaminophen co-treated with Lipopolysaccharides] results in decreased expression of NDUFB9 mRNA (PMID 31059760)
- [Acetaminophen co-treated with Lipopolysaccharides] results in decreased expression of NDUFC1 mRNA (PMID 31059760)
- [Acetaminophen co-treated with Lipopolysaccharides] results in decreased expression of NDUFS1 mRNA (PMID 31059760)
- [Acetaminophen co-treated with Lipopolysaccharides] results in decreased expression of NDUFS2 mRNA (PMID 31059760)
- [Acetaminophen co-treated with Lipopolysaccharides] results in decreased expression of NDUFS3 mRNA (PMID 31059760)
- [Acetaminophen co-treated with Lipopolysaccharides] results in decreased expression of NDUFS4 mRNA (PMID 31059760)
- [Acetaminophen co-treated with Lipopolysaccharides] results in decreased expression of NDUFS5 mRNA (PMID 31059760)
- [Acetaminophen co-treated with Lipopolysaccharides] results in decreased expression of NDUFS6 mRNA (PMID 31059760)
- [Acetaminophen co-treated with Lipopolysaccharides] results in decreased expression of NDUFS8 mRNA (PMID 31059760)
- [Acetaminophen co-treated with Lipopolysaccharides] results in decreased expression of NDUFV1 mRNA (PMID 31059760)
- [Acetaminophen co-treated with Lipopolysaccharides] results in decreased expression of NDUFV2 mRNA (PMID 31059760)
- [Acetaminophen co-treated with Lipopolysaccharides] results in increased expression of NDUFV3 mRNA (PMID 31059760)
- [S-(1,2-dichlorovinyl)cysteine affects the susceptibility to Lipopolysaccharides] which results in increased expression of NECAB1 mRNA (PMID 35811015)
- [S-(1,2-dichlorovinyl)cysteine co-treated with Lipopolysaccharides] results in increased expression of NECAB1 mRNA (PMID 35811015)
- [S-(1,2-dichlorovinyl)cysteine affects the susceptibility to Lipopolysaccharides] which results in increased expression of NECTIN2 mRNA (PMID 35811015)
- S-(1,2-dichlorovinyl)cysteine inhibits the reaction [Lipopolysaccharides results in increased expression of NECTIN3 mRNA] (PMID 35811015)
- [S-(1,2-dichlorovinyl)cysteine co-treated with Lipopolysaccharides] results in increased expression of NECTIN4 mRNA (PMID 35811015)
- [S-(1,2-dichlorovinyl)cysteine affects the susceptibility to Lipopolysaccharides] which results in increased expression of NEDD4L mRNA (PMID 35811015)
- [S-(1,2-dichlorovinyl)cysteine co-treated with Lipopolysaccharides] results in decreased expression of NEDD9 mRNA (PMID 35811015)
- [S-(1,2-dichlorovinyl)cysteine affects the susceptibility to Lipopolysaccharides] which results in increased expression of NEFM mRNA (PMID 35811015)
- [S-(1,2-dichlorovinyl)cysteine co-treated with Lipopolysaccharides] results in decreased expression of NEK2 mRNA (PMID 35811015)
- [S-(1,2-dichlorovinyl)cysteine affects the susceptibility to Lipopolysaccharides] which results in increased expression of NEMP1 mRNA (PMID 35811015)
- [Lipopolysaccharides co-treated with Resveratrol] results in increased expression of NEO1 mRNA (PMID 26667767)
- [S-(1,2-dichlorovinyl)cysteine affects the susceptibility to Lipopolysaccharides] which results in increased expression of NES mRNA (PMID 35811015)
- [S-(1,2-dichlorovinyl)cysteine co-treated with Lipopolysaccharides] results in decreased expression of NES mRNA (PMID 35811015)
- [S-(1,2-dichlorovinyl)cysteine affects the susceptibility to Lipopolysaccharides] which results in increased expression of NEU4 mRNA (PMID 35811015)
- [S-(1,2-dichlorovinyl)cysteine co-treated with Lipopolysaccharides] results in increased expression of NEU4 mRNA (PMID 35811015)
- [S-(1,2-dichlorovinyl)cysteine affects the susceptibility to Lipopolysaccharides] which results in increased expression of NEURL1B mRNA (PMID 35811015)
- [S-(1,2-dichlorovinyl)cysteine co-treated with Lipopolysaccharides] results in decreased expression of NEURL1B mRNA (PMID 35811015)
- [S-(1,2-dichlorovinyl)cysteine co-treated with Lipopolysaccharides] results in increased expression of NEURL3 mRNA (PMID 35811015)
- S-(1,2-dichlorovinyl)cysteine inhibits the reaction [Lipopolysaccharides results in increased expression of NEURL3 mRNA] (PMID 35811015)
- [S-(1,2-dichlorovinyl)cysteine co-treated with Lipopolysaccharides] results in decreased expression of NEUROG1 mRNA (PMID 35811015)
- [S-(1,2-dichlorovinyl)cysteine affects the susceptibility to Lipopolysaccharides] which results in increased expression of NEXN mRNA (PMID 35811015)
- [S-(1,2-dichlorovinyl)cysteine affects the susceptibility to Lipopolysaccharides] which results in increased expression of NEXN-AS1 mRNA (PMID 35811015)
- [S-(1,2-dichlorovinyl)cysteine co-treated with Lipopolysaccharides] results in increased expression of NEXN-AS1 mRNA (PMID 35811015)
- Lipopolysaccharides promotes the reaction [Sevoflurane results in increased expression of NF2 mRNA] (PMID 35953652)
- [S-(1,2-dichlorovinyl)cysteine co-treated with Lipopolysaccharides] results in decreased expression of NFAM1 mRNA (PMID 35811015)
- [S-(1,2-dichlorovinyl)cysteine affects the susceptibility to Lipopolysaccharides] which results in increased expression of NFAT5 mRNA (PMID 35811015)
- GW 506033X inhibits the reaction [Lipopolysaccharides promotes the reaction [TNFSF11 protein results in increased expression of NFATC1 protein]] (PMID 27718290)
- Lipopolysaccharides promotes the reaction [TNFSF11 protein results in increased expression of NFATC1 protein] (PMID 27718290)
- 6-chloro-2,3,4,9-tetrahydro-1H-carbazole-1-carboxamide inhibits the reaction [catalpol inhibits the reaction [Lipopolysaccharides results in decreased expression of NFE2L2 protein]] (PMID 37436358)
- Acetylcysteine inhibits the reaction [Mercuric Chloride promotes the reaction [Lipopolysaccharides results in increased expression of NFE2L2 protein]] (PMID 17959236)
- Berberine promotes the reaction [Lipopolysaccharides results in increased expression of NFE2L2 mRNA] (PMID 40010574)
- Berberine promotes the reaction [Lipopolysaccharides results in increased expression of NFE2L2 protein] (PMID 40010574)
- catalpol inhibits the reaction [Lipopolysaccharides results in decreased expression of NFE2L2 protein] (PMID 37436358)
- gingerenone A inhibits the reaction [Lipopolysaccharides results in decreased expression of NFE2L2 protein] (PMID 36135333)
- liensinine inhibits the reaction [Lipopolysaccharides affects the localization of NFE2L2 protein] (PMID 38692452)
- [Lipopolysaccharides co-treated with Adenosine Triphosphate] affects the localization of NFE2L2 protein (PMID 34217685)
- [Lipopolysaccharides co-treated with Adenosine Triphosphate] inhibits the reaction [PPARGC1A protein binds to NFE2L2 protein] (PMID 38135199)
- [Lipopolysaccharides co-treated with Adenosine Triphosphate] results in decreased expression of NFE2L2 protein (PMID 38135199)
- [Lipopolysaccharides co-treated with Resveratrol] results in decreased expression of NFE2L2 mRNA (PMID 26667767)
- [Lipopolysaccharides co-treated with Resveratrol] results in increased expression of NFE2L2 protein (PMID 26497626)
- Lipopolysaccharides promotes the reaction [nickel chloride results in increased expression of NFE2L2 protein] (PMID 18437699)
- Luteolin promotes the reaction [[Lipopolysaccharides co-treated with Adenosine Triphosphate] affects the localization of NFE2L2 protein] (PMID 34217685)
- malvidin inhibits the reaction [[Lipopolysaccharides co-treated with Adenosine Triphosphate] inhibits the reaction [PPARGC1A protein binds to NFE2L2 protein]] (PMID 38135199)
- malvidin inhibits the reaction [[Lipopolysaccharides co-treated with Adenosine Triphosphate] results in decreased expression of NFE2L2 protein] (PMID 38135199)
- Mercuric Chloride promotes the reaction [Lipopolysaccharides results in increased expression of NFE2L2 protein] (PMID 17959236)
- NFE2L2 gene mutant form inhibits the reaction [Lipopolysaccharides results in decreased expression of NQO1 protein] (PMID 36135333)
- NFE2L2 protein promotes the reaction [Lipopolysaccharides results in increased expression of and results in increased activity of SESN2 protein] (PMID 25637945)
- PIK 75 inhibits the reaction [[Lipopolysaccharides co-treated with Resveratrol] results in increased expression of NFE2L2 protein] (PMID 26497626)
- SIRT1 protein affects the reaction [catalpol inhibits the reaction [Lipopolysaccharides results in decreased expression of NFE2L2 protein]] (PMID 37436358)
- sodium selenide inhibits the reaction [Mercuric Chloride promotes the reaction [Lipopolysaccharides results in increased expression of NFE2L2 protein]] (PMID 17959236)
- SR18292 inhibits the reaction [malvidin inhibits the reaction [[Lipopolysaccharides co-treated with Adenosine Triphosphate] results in decreased expression of NFE2L2 protein]] (PMID 38135199)
- Tolterodine Tartrate inhibits the reaction [Lipopolysaccharides results in decreased expression of NFE2L2 protein] (PMID 37702107)
- S-(1,2-dichlorovinyl)cysteine inhibits the reaction [Lipopolysaccharides results in increased expression of NFE2L3 mRNA] (PMID 35811015)
- [S-(1,2-dichlorovinyl)cysteine affects the susceptibility to Lipopolysaccharides] which results in increased expression of NFE4 mRNA (PMID 35811015)
- [S-(1,2-dichlorovinyl)cysteine co-treated with Lipopolysaccharides] results in increased expression of NFE4 mRNA (PMID 35811015)
- [S-(1,2-dichlorovinyl)cysteine affects the susceptibility to Lipopolysaccharides] which results in increased expression of NFIA mRNA (PMID 35811015)
- 1'-acetoxychavicol acetate inhibits the reaction [Lipopolysaccharides results in increased activity of NFKB1 protein] (PMID 15905586)
- 1-bromopropane inhibits the reaction [Lipopolysaccharides results in increased activity of [NFKB1 protein binds to RELA protein]] (PMID 16815550)
- anethole inhibits the reaction [Lipopolysaccharides results in increased activity of [NFKB1 protein binds to RELA protein]] (PMID 10871845)
- apigenin-6,8-di-C-glycopyranoside promotes the reaction [Lipopolysaccharides results in increased localization of NFKB1 protein] (PMID 29567563)
- Bee Venoms inhibits the reaction [Lipopolysaccharides results in increased localization of and results in increased activity of NFKB1 protein] (PMID 15529353)
- Bee Venoms inhibits the reaction [Lipopolysaccharides results in increased localization of NFKB1 protein] (PMID 18507870)
- Dicumarol inhibits the reaction [Lipopolysaccharides results in increased activity of NFKB1 protein] (PMID 10531305)
- [Diltiazem co-treated with Lipopolysaccharides] affects the localization of NFKB1 protein (PMID 15652234)
- glucosamine 6-O-sulfate inhibits the reaction [Lipopolysaccharides results in increased expression of NFKB1 protein] (PMID 21877189)
- Histamine promotes the reaction [Lipopolysaccharides affects the localization of NFKB1 protein] (PMID 11336536)
- indole-3-carbinol inhibits the reaction [Lipopolysaccharides results in increased activity of NFKB1 protein] (PMID 15811958)
- [Lipopolysaccharides co-treated with Tetradecanoylphorbol Acetate] results in increased expression of NFKB1 mRNA (PMID 9122163)
- Lipopolysaccharides inhibits the reaction [teriflunomide results in increased activity of [NFKB1 protein binds to RELA protein]] (PMID 9973483)
- Lipopolysaccharides promotes the reaction [NFKB1 protein binds to RELA protein] (PMID 16890772)
- Lipopolysaccharides results in increased activity of [NFKB1 protein binds to RELA protein] (PMID 16815550)
- Lipopolysaccharides results in increased localization of and results in increased activity of NFKB1 protein (PMID 15529353)
- Melitten inhibits the reaction [Lipopolysaccharides results in increased localization of and results in increased activity of NFKB1 protein] (PMID 15529353)
- Melitten inhibits the reaction [Lipopolysaccharides results in increased localization of NFKB1 protein] (PMID 18507870)
- NOX1 protein affects the reaction [Lipopolysaccharides affects the localization of NFKB1 protein] (PMID 20715105)
- Particulate Matter analog inhibits the reaction [Lipopolysaccharides promotes the reaction [NFKB1 protein binds to RELA protein]] (PMID 16890772)
- phenethyl isothiocyanate inhibits the reaction [Lipopolysaccharides results in increased expression of NFKB1 mRNA] (PMID 23724058)
- procyanidin B1 inhibits the reaction [Lipopolysaccharides results in increased expression of NFKB1 mRNA] (PMID 26037075)
- procyanidin B1 inhibits the reaction [Lipopolysaccharides results in increased expression of NFKB1 protein] (PMID 26037075)
- pyrazolanthrone inhibits the reaction [Bee Venoms inhibits the reaction [Lipopolysaccharides results in increased localization of NFKB1 protein]] (PMID 18507870)
- pyrazolanthrone inhibits the reaction [Melitten inhibits the reaction [Lipopolysaccharides results in increased localization of NFKB1 protein]] (PMID 18507870)
- pyrrolidine dithiocarbamic acid inhibits the reaction [Lipopolysaccharides results in increased activity of NFKB1 protein] (PMID 11739238)
- Resveratrol promotes the reaction [Lipopolysaccharides results in increased phosphorylation of NFKB1 protein] (PMID 24035785)
- Rutin inhibits the reaction [Lipopolysaccharides results in increased expression of NFKB1 mRNA] (PMID 38555047)
- [S-(1,2-dichlorovinyl)cysteine affects the susceptibility to Lipopolysaccharides] which results in increased expression of NFKB1 mRNA (PMID 35811015)
- [S-(1,2-dichlorovinyl)cysteine co-treated with Lipopolysaccharides] results in increased expression of NFKB1 mRNA (PMID 35811015)
- Sulfasalazine inhibits the reaction [Lipopolysaccharides results in increased activity of NFKB1 protein] (PMID 12135912)
- sulforaphane inhibits the reaction [Lipopolysaccharides promotes the reaction [NFKB1 protein binds to RELA protein]] (PMID 16890772)
- Tosyllysine Chloromethyl Ketone inhibits the reaction [Lipopolysaccharides results in increased activity of NFKB1 protein] (PMID 11739238)
- Vehicle Emissions analog inhibits the reaction [Lipopolysaccharides promotes the reaction [NFKB1 protein binds to RELA protein]] (PMID 16890772)
- Lipopolysaccharides results in increased expression of and results in increased cleavage of NFKB2 protein (PMID 30501627)
- [S-(1,2-dichlorovinyl)cysteine affects the susceptibility to Lipopolysaccharides] which results in increased expression of NFKB2 mRNA (PMID 35811015)
- [S-(1,2-dichlorovinyl)cysteine co-treated with Lipopolysaccharides] results in increased expression of NFKB2 mRNA (PMID 35811015)
- 1-bromopropane inhibits the reaction [Lipopolysaccharides results in increased degradation of NFKBIA protein] (PMID 16815550)
- 3-hydro-2,2,5,6-tetramethylpyrazine inhibits the reaction [Lipopolysaccharides results in increased phosphorylation of NFKBIA protein] (PMID 32612008)
- 4-phenylbutyric acid inhibits the reaction [Lipopolysaccharides results in increased phosphorylation of NFKBIA protein] (PMID 28245985)
- 7-Ala-angiotensin (1-7) inhibits the reaction [diminazene aceturate inhibits the reaction [Lipopolysaccharides results in increased phosphorylation of NFKBIA protein]] (PMID 26862037)
- [Adenosine Triphosphate co-treated with Lipopolysaccharides] affects the localization of NFKBIA protein (PMID 24149798)
- alpha-cyano-(3,4-dihydroxy)-N-benzylcinnamide inhibits the reaction [Nicotine inhibits the reaction [Lipopolysaccharides results in increased phosphorylation of NFKBIA protein]] (PMID 20943775)
- Amifostine inhibits the reaction [Lipopolysaccharides results in increased phosphorylation of NFKBIA protein] (PMID 19010997)
- Apigenin inhibits the reaction [Lipopolysaccharides results in increased phosphorylation of NFKBIA protein] (PMID 36350155)
- Aspirin inhibits the reaction [Lipopolysaccharides results in increased degradation of NFKBIA protein] (PMID 16936242)
- atractylodin inhibits the reaction [Lipopolysaccharides results in increased phosphorylation of NFKBIA protein] (PMID 34152691)
- Bee Venoms inhibits the reaction [Lipopolysaccharides results in increased phosphorylation of NFKBIA protein] (PMID 15529353, 18507870)
- Berberine inhibits the reaction [Lipopolysaccharides results in decreased expression of and results in increased phosphorylation of NFKBIA protein] (PMID 40010574)
- Berberine inhibits the reaction [Lipopolysaccharides results in decreased expression of NFKBIA protein] (PMID 40010574)
- diminazene aceturate inhibits the reaction [Lipopolysaccharides results in increased phosphorylation of NFKBIA protein] (PMID 26862037)
- Eucalyptol inhibits the reaction [Lipopolysaccharides affects the expression of NFKBIA protein] (PMID 23872422)
- Eucalyptol inhibits the reaction [Lipopolysaccharides inhibits the reaction [RELA protein binds to NFKBIA protein]] (PMID 23872422)
- Fluorocarbons inhibits the reaction [Lipopolysaccharides results in increased degradation of NFKBIA protein] (PMID 21933601)
- fraxinellone inhibits the reaction [Lipopolysaccharides results in increased phosphorylation of NFKBIA protein] (PMID 25448682)
- gingerenone A inhibits the reaction [Lipopolysaccharides results in increased phosphorylation of and results in decreased expression of NFKBIA protein] (PMID 28513976)
- glucosamine 6-O-sulfate inhibits the reaction [Lipopolysaccharides results in increased phosphorylation of NFKBIA protein] (PMID 21877189)
- [indirubin-3'-monoxime co-treated with Tetradecanoylphorbol Acetate co-treated with Lipopolysaccharides] results in decreased expression of NFKBIA mRNA (PMID 18958680)
- Lipopolysaccharides affects the expression of and results in increased phosphorylation of NFKBIA protein (PMID 23872422)
- Lipopolysaccharides inhibits the reaction [7-difluoromethyl-5,4'-dimethoxygenistein results in increased expression of NFKBIA protein] (PMID 32186776)
- Lipopolysaccharides inhibits the reaction [RELA protein binds to NFKBIA protein] (PMID 23872422)
- Lipopolysaccharides results in decreased expression of and results in increased phosphorylation of NFKBIA protein (PMID 40010574)
- Lipopolysaccharides results in increased phosphorylation of and results in decreased expression of NFKBIA protein (PMID 26335192)
- Lipopolysaccharides results in increased phosphorylation of and results in increased activity of NFKBIA protein (PMID 15671028)
- Lipopolysaccharides results in increased phosphorylation of and results in increased degradation of NFKBIA protein (PMID 15652234, 20172018, 21135123)
- lixisenatide inhibits the reaction [Lipopolysaccharides results in increased phosphorylation of NFKBIA protein] (PMID 38229325)
- Melitten inhibits the reaction [Lipopolysaccharides results in increased phosphorylation of NFKBIA protein] (PMID 15529353, 17067557, 18507870)
- monophosphoryl lipid A inhibits the reaction [USP18 protein inhibits the reaction [Lipopolysaccharides results in increased phosphorylation of NFKBIA protein]] (PMID 33930521)
- NFKBIA protein inhibits the reaction [Lipopolysaccharides results in increased expression of TNF mRNA] (PMID 10072544)
- NFKBIA protein inhibits the reaction [Lipopolysaccharides results in increased expression of TNFRSF1A protein] (PMID 10072544)
- NFKBIA protein inhibits the reaction [Lipopolysaccharides results in increased expression of TNFRSF1B protein] (PMID 10072544)
- NFKBIA protein inhibits the reaction [Lipopolysaccharides results in increased localization of RELA protein] (PMID 11739238)
- NFKBIA protein mutant form inhibits the reaction [Lipopolysaccharides promotes the reaction [TGFB1 results in increased expression of PDGFB mRNA]] (PMID 22004089)
- Nicotine inhibits the reaction [Lipopolysaccharides results in increased phosphorylation of NFKBIA protein] (PMID 20943775)
- notoginsenoside R1 inhibits the reaction [Lipopolysaccharides results in increased degradation of NFKBIA protein] (PMID 9102164)
- notoginsenoside R1 promotes the reaction [Lipopolysaccharides results in increased expression of NFKBIA mRNA] (PMID 9102164)
- NSC 74859 inhibits the reaction [Nicotine inhibits the reaction [Lipopolysaccharides results in increased phosphorylation of NFKBIA protein]] (PMID 20943775)
- Particulate Matter analog inhibits the reaction [Lipopolysaccharides results in increased degradation of NFKBIA protein] (PMID 16890772)
- phenethyl isothiocyanate inhibits the reaction [Lipopolysaccharides results in increased expression of NFKBIA mRNA] (PMID 23724058)
- PPARG mutant form inhibits the reaction [Telmisartan inhibits the reaction [Lipopolysaccharides results in increased expression of NFKBIA mRNA]] (PMID 22124178)
- pyrazolanthrone inhibits the reaction [Bee Venoms inhibits the reaction [Lipopolysaccharides results in increased phosphorylation of NFKBIA protein]] (PMID 18507870)
- pyrazolanthrone inhibits the reaction [Melitten inhibits the reaction [Lipopolysaccharides results in increased phosphorylation of NFKBIA protein]] (PMID 18507870)
- pyrrolidine dithiocarbamic acid inhibits the reaction [Lipopolysaccharides results in increased degradation of NFKBIA protein] (PMID 11739238)
- Resveratrol analog inhibits the reaction [Lipopolysaccharides results in increased phosphorylation of NFKBIA protein] (PMID 26335192)
- Resveratrol inhibits the reaction [[Adenosine Triphosphate co-treated with Lipopolysaccharides] affects the localization of NFKBIA protein] (PMID 24149798)
- Resveratrol inhibits the reaction [Lipopolysaccharides results in decreased expression of NFKBIA protein] (PMID 26335192)
- Resveratrol inhibits the reaction [Lipopolysaccharides results in increased degradation of NFKBIA protein] (PMID 19938227)
- Resveratrol inhibits the reaction [Lipopolysaccharides results in increased expression of NFKBIA mRNA] (PMID 24707119)
- RIGI protein affects the reaction [Lipopolysaccharides results in decreased expression of NFKBIA protein] (PMID 27183587)
- [S-(1,2-dichlorovinyl)cysteine affects the susceptibility to Lipopolysaccharides] which results in increased expression of NFKBIA mRNA (PMID 35811015)
- [S-(1,2-dichlorovinyl)cysteine co-treated with Lipopolysaccharides] results in increased expression of NFKBIA mRNA (PMID 35811015)
- semaglutide inhibits the reaction [Lipopolysaccharides results in increased phosphorylation of NFKBIA protein] (PMID 36075570)
- Silymarin inhibits the reaction [Lipopolysaccharides results in increased expression of NFKBIA mRNA] (PMID 24707119)
- Sirolimus inhibits the reaction [Lipopolysaccharides results in increased phosphorylation of NFKBIA protein] (PMID 18789402)
- Sodium Salicylate inhibits the reaction [Lipopolysaccharides results in increased degradation of NFKBIA protein] (PMID 16936242)
- surfactin peptide results in decreased susceptibility to [Lipopolysaccharides results in increased phosphorylation of NFKBIA protein] (PMID 20833156)
- Telmisartan inhibits the reaction [Lipopolysaccharides results in increased degradation of NFKBIA protein] (PMID 22124178)
- Telmisartan inhibits the reaction [Lipopolysaccharides results in increased expression of NFKBIA mRNA] (PMID 22124178)
- [Tetradecanoylphorbol Acetate co-treated with Calcimycin] inhibits the reaction [semaglutide inhibits the reaction [Lipopolysaccharides results in increased phosphorylation of NFKBIA protein]] (PMID 36075570)
- TLR4 protein inhibits the reaction [Apigenin inhibits the reaction [Lipopolysaccharides results in increased phosphorylation of NFKBIA protein]] (PMID 36350155)
- USP18 protein inhibits the reaction [Lipopolysaccharides results in increased phosphorylation of NFKBIA protein] (PMID 33930521)
- Vehicle Emissions analog inhibits the reaction [Lipopolysaccharides results in increased degradation of NFKBIA protein] (PMID 16890772)
- Particulate Matter analog inhibits the reaction [Lipopolysaccharides results in increased degradation of NFKBIB protein] (PMID 16890772)
- sulforaphane inhibits the reaction [Lipopolysaccharides results in increased degradation of NFKBIB protein] (PMID 16890772)
- Vehicle Emissions analog inhibits the reaction [Lipopolysaccharides results in increased degradation of NFKBIB protein] (PMID 16890772)
- [S-(1,2-dichlorovinyl)cysteine affects the susceptibility to Lipopolysaccharides] which results in increased expression of NFKBIZ mRNA (PMID 35811015)
- [S-(1,2-dichlorovinyl)cysteine co-treated with Lipopolysaccharides] results in increased expression of NFKBIZ mRNA (PMID 35811015)
- [Lipopolysaccharides co-treated with Resveratrol] results in increased expression of NFS1 mRNA (PMID 26667767)
- [S-(1,2-dichlorovinyl)cysteine co-treated with Lipopolysaccharides] results in decreased expression of NGEF mRNA (PMID 35811015)
- [S-(1,2-dichlorovinyl)cysteine co-treated with Lipopolysaccharides] results in increased expression of NGF mRNA (PMID 35811015)
- S-(1,2-dichlorovinyl)cysteine inhibits the reaction [Lipopolysaccharides results in increased expression of NGF mRNA] (PMID 35811015)
- [S-(1,2-dichlorovinyl)cysteine affects the susceptibility to Lipopolysaccharides] which results in increased expression of NHERF1 mRNA (PMID 35811015)
- [S-(1,2-dichlorovinyl)cysteine co-treated with Lipopolysaccharides] results in decreased expression of NHERF2 mRNA (PMID 35811015)
- [S-(1,2-dichlorovinyl)cysteine affects the susceptibility to Lipopolysaccharides] which results in increased expression of NHLH2 mRNA (PMID 35811015)
- [S-(1,2-dichlorovinyl)cysteine affects the susceptibility to Lipopolysaccharides] which results in increased expression of NHLRC3 mRNA (PMID 35811015)
- [S-(1,2-dichlorovinyl)cysteine affects the susceptibility to Lipopolysaccharides] which results in increased expression of NHLRC4 mRNA (PMID 35811015)
- [S-(1,2-dichlorovinyl)cysteine co-treated with Lipopolysaccharides] results in decreased expression of NHLRC4 mRNA (PMID 35811015)
- [S-(1,2-dichlorovinyl)cysteine affects the susceptibility to Lipopolysaccharides] which results in increased expression of NHS mRNA (PMID 35811015)
- S-(1,2-dichlorovinyl)cysteine inhibits the reaction [Lipopolysaccharides results in increased expression of NHSL2 mRNA] (PMID 35811015)
- [S-(1,2-dichlorovinyl)cysteine affects the susceptibility to Lipopolysaccharides] which results in increased expression of NINJ1 mRNA (PMID 35811015)
- S-(1,2-dichlorovinyl)cysteine inhibits the reaction [Lipopolysaccharides results in increased expression of NIPAL4 mRNA] (PMID 35811015)
- [S-(1,2-dichlorovinyl)cysteine co-treated with Lipopolysaccharides] results in increased expression of NKPD1 mRNA (PMID 35811015)
- S-(1,2-dichlorovinyl)cysteine inhibits the reaction [Lipopolysaccharides results in increased expression of NKX2-2 mRNA] (PMID 35811015)
- [S-(1,2-dichlorovinyl)cysteine affects the susceptibility to Lipopolysaccharides] which results in increased expression of NKX2-8 mRNA (PMID 35811015)
- S-(1,2-dichlorovinyl)cysteine inhibits the reaction [Lipopolysaccharides results in increased expression of NKX3-1 mRNA] (PMID 35811015)
- [S-(1,2-dichlorovinyl)cysteine affects the susceptibility to Lipopolysaccharides] which results in increased expression of NKX6-3 mRNA (PMID 35811015)
- [S-(1,2-dichlorovinyl)cysteine affects the susceptibility to Lipopolysaccharides] which results in increased expression of NLGN4Y mRNA (PMID 35811015)
- [S-(1,2-dichlorovinyl)cysteine affects the susceptibility to Lipopolysaccharides] which results in increased expression of NLGN4Y-AS1 mRNA (PMID 35811015)
- [S-(1,2-dichlorovinyl)cysteine co-treated with Lipopolysaccharides] results in increased expression of NLGN4Y-AS1 mRNA (PMID 35811015)
- [S-(1,2-dichlorovinyl)cysteine affects the susceptibility to Lipopolysaccharides] which results in increased expression of NLRC4 mRNA (PMID 35811015)
- [S-(1,2-dichlorovinyl)cysteine co-treated with Lipopolysaccharides] results in decreased expression of NLRC4 mRNA (PMID 35811015)
- [Lipopolysaccharides co-treated with Adenosine Triphosphate co-treated with Resveratrol] results in increased expression of NLRP1 mRNA (PMID 24149798)
- [S-(1,2-dichlorovinyl)cysteine affects the susceptibility to Lipopolysaccharides] which results in increased expression of NLRP12 mRNA (PMID 35811015)
- [S-(1,2-dichlorovinyl)cysteine co-treated with Lipopolysaccharides] results in decreased expression of NLRP12 mRNA (PMID 35811015)
- 2-(1,3-benzodioxol-5-yl)-N-(5-methyl-4-(1-(2-methylbenzoyl)-2,3-dihydroindol-5-yl)-1,3-thiazol-2-yl)acetamide inhibits the reaction [malvidin inhibits the reaction [[Lipopolysaccharides co-treated with Adenosine Triphosphate] results in increased expression of NLRP3 protein]] (PMID 38135199)
- 2-chloro-5-nitrobenzanilide inhibits the reaction [Cannabidiol inhibits the reaction [Lipopolysaccharides results in increased expression of NLRP3 protein]] (PMID 34269108)
- 3-methyladenine promotes the reaction [[Acrolein co-treated with Lipopolysaccharides] results in increased expression of NLRP3 protein] (PMID 30205151)
